Organism: Geobacillus thermodenitrificans (strain NG80-2)

Sub-pathway: (S)-lactate from pyruvate
Step 1 of 1: L-lactate dehydrogenase, gene ldh (GTNG_0487), UniProt A4IKL5, EC 1.1.1.27
  (S)-lactate + NAD(+) = pyruvate + NADH + H(+) [RHEA:23444]
  Regulation: Allosterically activated by fructose 1,6-bisphosphate (FBP).
  Location: Cytoplasm
  Evidence for the pathway: by sequence model

Pathway: pyruvate fermentation to lactate (fermentation) in Geobacillus thermodenitrificans (strain NG80-2).
